Ergocristine
KEGG compound C09164

## Properties
  Formula: C35H39N5O5
  Exact mass: 609.2951
  Mol weight: 609.71

## Classification
  Phytochemical compounds > Alkaloids > Alkaloids derived from tryptophan and anthranilic acid > Indole alkaloids
  Natural toxins > Fungal toxins > Mycotoxins > Ergot alkaloids

## Cross-references
  CAS: 511-08-0
  PubChem: 11356
  ChEBI: 4821
  KNApSAcK: C00001720
  J-GLOBAL: J14.843A
